17alpha-Hydroxyprogesterone (cpd00866) in ModelSEED biochemistry

formula C21H30O3, charge 0, mass 330.0; SMILES CC(=O)[C@@]1(O)CC[C@H]2[C@@H]3CC=C4CC(=O)CC[C@]4(C)[C@H]3CC[C@@]21C; InChIKey RCFJDVCRANOZEL-CEGNMAFCSA-N

Synonyms: 17-Hydroxypregn-4-en-3,20-dione; 17-alpha-hydroxyprogesterone; 17-hydroxypregn-4-ene-3,20-dione; 17-hydroxyprogesterone; 17alpha-Hydroxy-4-pregnene-3,20-dione; 17alpha-Hydroxy-progesterone; 17alpha-hydroxy-progesterone; Pregn-4-ene-3,20-dione-17-ol

KEGG C01176; MetaCyc 17-ALPHA-HYDROXYPROGESTERONE; ChEBI 17252; BiGG 17ahprgstrn

Formed in:
- NAD + 17alpha,20alpha-Dihydroxypregn-4-en-3-one <=> NADH + H+ + 17alpha-Hydroxyprogesterone (rxn02383, EC 1.1.1.149)
- NADP + 17alpha,20alpha-Dihydroxypregn-4-en-3-one <=> NADPH + H+ + 17alpha-Hydroxyprogesterone (rxn02384, EC 1.1.1.149)
- NAD + 17alpha-Hydroxypregnenolone <=> NADH + H+ + 17alpha-Hydroxyprogesterone (rxn02385, EC 1.1.1.145, 5.3.3.1)
- NADP + 17alpha-Hydroxypregnenolone <=> NADPH + H+ + 17alpha-Hydroxyprogesterone (rxn02386, EC 1.1.1.145, 5.3.3.1)
- O2 + Progesterone + AH2 <=> H2O + 17alpha-Hydroxyprogesterone + A (rxn06128, EC 1.14.99.9)
- 17alpha,20alpha-Dihydroxypregn-4-en-3-one + NAD-P-OR-NOP <=> H+ + 17alpha-Hydroxyprogesterone + NADH-P-OR-NOP (rxn16858, EC 1.1.1.149)
- pregn-5-ene-3,20-dione-17-ol <=> 17alpha-Hydroxyprogesterone (rxn26981, EC 5.3.3.1)
- NADPH + O2 + H+ + Progesterone => H2O + NADP + 17alpha-Hydroxyprogesterone (rxn26984, EC 1.14.99.9)
- O2 + Progesterone + reduced [NADPH--hemoprotein reductase] <=> H2O + H+ + 17alpha-Hydroxyprogesterone + oxidized [NADPH--hemoprotein reductase] (rxn52254)
- NADP + 5alpha-pregnan-17alpha-3,20-dione-17-ol <=> NADPH + H+ + 17alpha-Hydroxyprogesterone (rxn60527)
Consumed in:
- 17alpha-Hydroxyprogesterone <=> Acetaldehyde + Androstenedione (rxn01341, EC 4.1.2.30)
- NADPH + O2 + H+ + 17alpha-Hydroxyprogesterone => H2O + NADP + 21-Deoxycortisol (rxn02387, EC 1.14.15.4)
- O2 + 17alpha-Hydroxyprogesterone + AH2 <=> H2O + Cortodoxone + A (rxn06361, EC 1.14.99.10)
- NADPH + O2 + 17alpha-Hydroxyprogesterone => H2O + NADP + Acetate + Androstenedione (rxn11740, EC 1.14.13.54)
- O2 + 2 H+ + 17alpha-Hydroxyprogesterone + Reducedferredoxin <=> H2O + 21-Deoxycortisol + Oxidizedferredoxin (rxn11982, EC 1.14.15.4)
- O2 + 17alpha-Hydroxyprogesterone + AH2 <=> H2O + Acetate + Androstenedione + A (rxn12161, EC 1.14.99.9)
- NADPH + O2 + H+ + 17alpha-Hydroxyprogesterone => H2O + NADP + Cortodoxone (rxn26985, EC 1.14.99.10)
- O2 + 17alpha-Hydroxyprogesterone + Reduced flavin <=> H2O + Acetate + 2 H+ + Androstenedione + Flavin (rxn44013)
- O2 + 2 H+ + 17alpha-Hydroxyprogesterone + 2 Reduced-adrenal-ferredoxins <=> H2O + Cortodoxone + 2 Oxidized-adrenal-ferredoxins (rxn44375)
- O2 + 17alpha-Hydroxyprogesterone + reduced [NADPH--hemoprotein reductase] <=> H2O + Acetate + 2 H+ + Androstenedione + oxidized [NADPH--hemoprotein reductase] (rxn48928)
- O2 + 17alpha-Hydroxyprogesterone + reduced [NADPH--hemoprotein reductase] <=> H2O + H+ + Cortodoxone + oxidized [NADPH--hemoprotein reductase] (rxn52934)
- O2 + 17alpha-Hydroxyprogesterone + reduced [NADPH--hemoprotein reductase] <=> H2O + H+ + Algestone + oxidized [NADPH--hemoprotein reductase] (rxn53449)
- O2 + 17alpha-Hydroxyprogesterone + Reduced flavin <=> H2O + H+ + Cortodoxone + Flavin (rxn59613)